MNXR136181: Fatty acid biosynthesis (n-C16:0)

Reaction: 6 CO2 (MNXM13) + 14 NADP(+) (MNXM5) + O-(S-hexadecanoylpantetheine-4'-phosphoryl)-L-serine residue (MNXM728537) + 6 ACP (MNXM740696) + 7 H2O (WATER) = acetoacetyl-[acp] (MNXM727386) + 6 Malonyl-acyl-carrierprotein- (MNXM731940) + 14 NADPH (MNXM738702)
Not balanced or not checked.

The same reaction in each source database:
- ModelSEED rxn10099 (Fatty acid biosynthesis (n-C16:0); C160SN; Fattyacidbiosynthesis-n-C16-0): 14 NADPH + 13 H+ + Acetoacetyl-ACP + 6 Malonyl-acyl-carrierprotein- = 7 H2O + 14 NADP + 6 CO2 + 6 ACP + Palmitoyl-ACP
